Organism: Homo sapiens
Source: HumanCyc (gene list; steps from MetaCyc)

Steps:
1. 5-phospho-α-D-ribose 1-diphosphate + H2O + L-glutamine => diphosphate + 5-phospho-β-D-ribosyl-amine + L-glutamate (EC 2.4.2.14)
   enzyme: amidophosphoribosyltransferase precursor, gene not recorded
   enzyme: Amidophosphoribosyltransferase, encoded by PPAT
2. glycine + 5-phospho-β-D-ribosyl-amine + ATP => ADP + H+ + phosphate + 5-phospho-ribosyl-glycineamide (EC 6.3.4.13)
   enzyme: Phosphoribosylglycinamide formyltransferase, encoded by GART; located in cytoplasm
3. 5-phospho-ribosyl-glycineamide + 10-formyl-tetrahydrofolate => tetrahydrofolate + H+ + 5'-phosphoribosyl-N-formylglycineamide (EC 2.1.2.2)
   enzyme: Phosphoribosylglycinamide formyltransferase, encoded by GART; located in cytoplasm; evidence: PMID 2183217, 2050105, 2147474, 9328467, 10830953, 9224613, 12450384, 6232198. Note: Trifunctional polypeptide; has phosphoribosylaminoimidazole synthetase, phosphoribosylglycinamide formyltransferase and synthetase activity; required for de novo purine biosynthesis. Summary: The protein encoded by this gene is a trifunctional polypeptide. It has phosphoribosylglycinamide formyltransferase, phosphoribosylglycinamide synthetase, phosphoribosylaminoimidazole synthetase activity which is required for de novo purine biosynthesis. This enzyme is highly conserved in vertebrates. Alternative splicing of this gene results in two transcript variants encoding different isoforms. [PMID 11125071]
4. H2O + 5'-phosphoribosyl-N-formylglycineamide + L-glutamine + ATP => 5-phosphoribosyl-N-formylglycineamidine + ADP + H+ + L-glutamate + phosphate (EC 6.3.5.3)
   enzyme: Phosphoribosylformylglycinamidine synthase, encoded by PFAS; located in cytoplasm
5. 5-phosphoribosyl-N-formylglycineamidine + ATP => ADP + H+ + phosphate + 5-amino-1-(5-phospho-D-ribosyl)imidazole (EC 6.3.3.1)
   enzyme: Phosphoribosylglycinamide formyltransferase, encoded by GART; located in cytoplasm
6. 5-amino-1-(5-phospho-D-ribosyl)imidazole + CO2 <=> 2 H+ + 5-amino-1-(5-phospho-D-ribosyl)imidazole-4-carboxylate (EC 4.1.1.21)
   enzyme: Phosphoribosylaminoimidazole carboxylase, encoded by PAICS; located in cytoplasm; evidence: PMID 2004782, 8106516, 2253271. Note: Bifunctional polypeptide; has SAICAR synthetase and AIR carboxylase activities, required for purine biosynthesis [PMID 11125071]
7. L-aspartate + 5-amino-1-(5-phospho-D-ribosyl)imidazole-4-carboxylate + ATP => ADP + 5'-phosphoribosyl-4-(N-succinocarboxamide)-5-aminoimidazole + H+ + phosphate (EC 6.3.2.6)
   enzyme: Phosphoribosylaminoimidazole carboxylase, encoded by PAICS; located in cytoplasm
8. 5'-phosphoribosyl-4-(N-succinocarboxamide)-5-aminoimidazole => aminoimidazole carboxamide ribonucleotide + fumarate (EC 4.3.2.2)
   enzyme: adenylosuccinate lyase, encoded by ADSL
9. aminoimidazole carboxamide ribonucleotide + 10-formyl-tetrahydrofolate => phosphoribosyl-formamido-carboxamide + tetrahydrofolate (EC 2.1.2.3)
   enzyme: IMP cyclohydrolase, encoded by ATIC
10. phosphoribosyl-formamido-carboxamide => H2O + IMP (EC 3.5.4.10)
   enzyme: IMP cyclohydrolase, encoded by ATIC; evidence: PMID 8567683, 11948179, 9378707, 8867801. Note: Bifunctional polypeptide; has 5-aminoimidazole-4-carboxamide ribonucleotide formyltransferase and IMP cyclohydrolase activities, functions in de novo purine biosynthesis [PMID 11125071]
11. H2O + NAD+ + IMP <=> H+ + XMP + NADH (EC 1.1.1.205)
   enzyme: inosine 5' monophosphate dehydrogenase 2, gene not recorded
   enzyme: inosine-5'-monophosphate dehydrogenase, encoded by IMPDH1; inhibited by mizoribine 5'-monophosphate (competitive); evidence: experimental, PMID 2902093, 7763314. Note: Inosine-5'-monophosphate dehydrogenase is the rate-limiting enzyme of de novo GTP biosynthesis. Two isoforms that are 84% identical at the amino acid level.exist in humans - HS02896 and HS11242 [PMID 1969416]. The protein has been purified to homogeneity and a polyclonal antibody directed against the purified protein was used to isolate both human and Chinese hamster IMP dehydrogenase cDNA clones. Only eight amino acid differred between the two proteins [PMID 2902093]. The human enzyme has been expressed in and purified from Escherichia coli [PMID 7763314]. The HS02896 gene has been assigned to chromosome 7q31.3-q32 [PMID 7896275]. Mutations in the gene cause the RP10 form of autosomal dominant retinitis pigmentosa [PMID 11875049, 11875050].
   enzyme: inosine-5'-monophosphate dehydrogenase, encoded by IMPDH2; evidence: experimental, PMID 7763314. Note: Inosine-5'-monophosphate dehydrogenase is the rate-limiting enzyme of de novo GTP biosynthesis. Two isoforms that are 84% identical at the amino acid level.exist in humans - HS02896 and HS11242 [PMID 1969416]. The HS11242 gene has been assigned to chromosome 3p21.2-->p24.2 [PMID 8098009, 9858805].The gene was cloned and shown to contain 14 exons and to be approximately 5.8 kilobases in length [PMID 7896827, 7999076]. Expression of the gene is increased more than 10-fold in activated peripheral blood T lymphocytes and is required for T cell activation [PMID 9278455]. The human enzyme has been expressed in and purified from Escherichia coli [PMID 7763314].
12. H2O + XMP + L-glutamine + ATP => diphosphate + GMP + 2 H+ + AMP + L-glutamate (EC 6.3.5.2)
   enzyme: GMP synthase [glutamine-hydrolyzing], encoded by GMPS
13. GMP + ATP <=> ADP + GDP (EC 2.7.4.8)
   enzyme: GMP kinase, encoded by GUK1; located in cytosol; evidence: experimental, PMID 8663313. Note: The human guanylate kinase (GUK) is encoded by the HS07104 gene. Although early work suggested the existence of three different gene loci coding for GUKs [PMID 177353] only one gene has been identified in the genome. Guanylate kinase enzymes have been purified from multiple organisms and tissues, including rat liver, mouse B-cell lymphoma, pig brain, bovine and human retina, human erythrocytes, and human peripheral blood lymphocytes [PMID 211390, 3024975, 8243671, 8097461, 8647247, 8663313]. A cDNA was isolated from human peripheral blood lymphocyte cDNA library and expressed in Escherichia coli as a His6 construct, and the recombinant protein was purified to homogeneity [PMID 8663313]. The gene was also cloned into a mammalian expression vector and used for transfection of BHK tk- (ts13) cells, which displayed high GMP kinase activity relative to control cells [PMID 8663313]. The chromosomal localization of of the HS07104 gene was determined to be 1q31-1q42 [PMID 8647247]. The enzyme catalyzes the phosphorylation of both GMP and dGMP [PMID 177353, 8663313]. Among the tested phosphate donors (ATP, dATP, GTP, CTP, and UTP), ATP and dATP were the best ones [PMID 3024975]. The gene lacks a subcellular targeting signal, and the enzyme was shown to be dispersed throughout the cytosol of retinal photoreceptor cells [PMID 6102093, 8647247]. It is expressed in most tissues that have been studied, with the highest levels found in heart, brain, skeletal muscle, lung, and pancreas [PMID 8663313].
14. GDP + ATP => ADP + GTP (EC 2.7.4.6)
   enzyme: Nucleoside diphosphate kinase 3, encoded by NME3
   enzyme: Nucleoside diphosphate kinase homolog 5, encoded by NME5
   enzyme: Putative nucleoside diphosphate kinase, encoded by O60361
   enzyme: Nucleoside diphosphate kinase 7, encoded by NME7
   enzyme: GDP kinase, encoded by NME1 + NME2; evidence: experimental, PMID 9924799. Note: The eukaryotic nucleoside diphosphate kinase is a hexamer composed of any combination of nucleoside diphosphate kinase A and nucleoside diphosphate kinase B subunits (most prokaryotes have a tetrameric enzyme). The subunits are encoded by the HS00300 and HS04463 genes, respectively, both of which are located on chromosome 17 [PMID 1988104, 8406509, 7685630, 8270257]. The enzyme is expressed ubiquitously [PMID 11998956]. The enzyme is multifunctional, and catalyzes the following biochemical reactions [PMID 12009894]: (1) Phosphotransferring activity from mainly ATP to cognate NDPs generating nucleoside triphosphates (NTPs). (2) Autophosphorylation activity from ATP and GTP. (3) Protein kinase (phosphotransferring) activity phosphorylating proteins such as myelin basic protein. Both subunits have been cloned, expressed in E. coli, and purified to homogeneity [PMID 9488696]. nucleoside diphosphate kinase A has been crystallized [PMID 11835509]. While NDP kinase can function to provide NTPs as a housekeeping enzyme, it also has some other functions. NDK-A and -B were shown to be identical to the tumor suppressor proteins nm23-H1 and nm23-H2, respectively. The proteins have been demonstrated to be powerful metastasis suppressors [PMID 2509941, 7916650, 9513729, 11776896, 11319942, 11918081]. In addition, the proteins may play a role in signal transduction [PMID 12848342, 12848341]. The enzyme has been found as a key molecule in breast tumor angiogenesis [PMID 18851697]. Mutations in the genes were linked to several types of tumors [PMID 2015608, 11960382, 12452062, 12174914, 12405283, 12137595].
   enzyme: nucleoside diphosphate kinase B-like, gene not recorded
   enzyme: nucleoside diphosphate kinase, encoded by NME4; located in mitochondrion; evidence: experimental, PMID 9098850. Note: Nucleotide diphosphate (NDP) kinases are ubiquitious hexameric enzymes that catalyze the exchange of γ phosphates between nucleoside di and triphosphates. They all have a conserved histidine residue that is transiently phosphorylated during the catalytic reaction [PMID 9099850]. These enzymes play a vital role in maintaining a balance in cellular nucleoside phosphates. NDP kinases are localized to different cellular compartments. This novel enzyme was discovered by screening a human gastric cDNA library. It was found to localize to the mitochondria where it is associated with the mitochondrial membrane [PMID 10799505]. It may play a role in maintaining nucleoside phosphates for proper mitchondrial function.
   enzyme: Nucleoside diphosphate kinase 6, encoded by NME6
15. GDP + a reduced thioredoxin => dGDP + an oxidized thioredoxin + H2O (EC 1.17.4.1)
   enzyme: GDP reductase, encoded by RRM1 + RRM2; cofactors: binuclear non-heme iron cluster; located in cytosol
16. dGDP + ATP => dGTP + ADP (EC 2.7.4.6)
   enzyme: Putative nucleoside diphosphate kinase, encoded by O60361
   enzyme: Nucleoside diphosphate kinase 7, encoded by NME7
   enzyme: Nucleoside diphosphate kinase homolog 5, encoded by NME5
   enzyme: Nucleoside diphosphate kinase 3, encoded by NME3
   enzyme: nucleoside diphosphate kinase, encoded by NME4; located in mitochondrion; evidence: experimental, PMID 9098850. Note: Nucleotide diphosphate (NDP) kinases are ubiquitious hexameric enzymes that catalyze the exchange of γ phosphates between nucleoside di and triphosphates. They all have a conserved histidine residue that is transiently phosphorylated during the catalytic reaction [PMID 9099850]. These enzymes play a vital role in maintaining a balance in cellular nucleoside phosphates. NDP kinases are localized to different cellular compartments. This novel enzyme was discovered by screening a human gastric cDNA library. It was found to localize to the mitochondria where it is associated with the mitochondrial membrane [PMID 10799505]. It may play a role in maintaining nucleoside phosphates for proper mitchondrial function.
   enzyme: dGDP kinase, encoded by NME1 + NME2; evidence: experimental, PMID 9924799. Note: The eukaryotic nucleoside diphosphate kinase is a hexamer composed of any combination of nucleoside diphosphate kinase A and nucleoside diphosphate kinase B subunits (most prokaryotes have a tetrameric enzyme). The subunits are encoded by the HS00300 and HS04463 genes, respectively, both of which are located on chromosome 17 [PMID 1988104, 8406509, 7685630, 8270257]. The enzyme is expressed ubiquitously [PMID 11998956]. The enzyme is multifunctional, and catalyzes the following biochemical reactions [PMID 12009894]: (1) Phosphotransferring activity from mainly ATP to cognate NDPs generating nucleoside triphosphates (NTPs). (2) Autophosphorylation activity from ATP and GTP. (3) Protein kinase (phosphotransferring) activity phosphorylating proteins such as myelin basic protein. Both subunits have been cloned, expressed in E. coli, and purified to homogeneity [PMID 9488696]. nucleoside diphosphate kinase A has been crystallized [PMID 11835509]. While NDP kinase can function to provide NTPs as a housekeeping enzyme, it also has some other functions. NDK-A and -B were shown to be identical to the tumor suppressor proteins nm23-H1 and nm23-H2, respectively. The proteins have been demonstrated to be powerful metastasis suppressors [PMID 2509941, 7916650, 9513729, 11776896, 11319942, 11918081]. In addition, the proteins may play a role in signal transduction [PMID 12848342, 12848341]. The enzyme has been found as a key molecule in breast tumor angiogenesis [PMID 18851697]. Mutations in the genes were linked to several types of tumors [PMID 2015608, 11960382, 12452062, 12174914, 12405283, 12137595].
   enzyme: Nucleoside diphosphate kinase 6, encoded by NME6
17. L-aspartate + GTP + IMP => 2 H+ + adenylo-succinate + phosphate + GDP (EC 6.3.4.4)
   enzyme: Adenylosuccinate synthetase isozyme 1, encoded by ADSS1
   enzyme: Adenylosuccinate synthetase isozyme 2, encoded by ADSS2
18. adenylo-succinate => AMP + fumarate (EC 4.3.2.2)
   enzyme: adenylosuccinate lyase, encoded by ADSL
19. AMP + ATP <=> 2 ADP (EC 2.7.4.3)
   enzyme: adenylate kinase isoenzyme 4, mitochondrial, encoded by AK4; located in mitochondrion
   enzyme: GTP:AMP phosphotransferase mitochondrial, encoded by AK3; located in mitochondrion
   enzyme: Adenylate kinase isoenzyme 1, encoded by AK1; located in cytosol
   enzyme: Adenylate kinase 2, mitochondrial, encoded by AK2; located in mitochondrion
   enzyme: AMP kinase, encoded by AK5; located in cytosol; evidence: experimental, PMID 10215863. Note: Human tissues contain eight isozymes of adenylate kinase (AK) named AK1–8 [PMID 21080915]. The HS07943 gene was cloned and expressed in Escherichia coli, and the recombinant protein was purified and characterized [PMID 10215863]. While most kinetic studies of the AKs have been performed with AMP as the substrate [PMID 2542324, 8843353, 2478555, 9813319], it has been shown that at least a few of them can also phosphorylate dAMP. Chicken AK1 and bovine AK3 have been reported to phosphorylate dAMP at a lower efficiency (10–40% relative to AMP phosphorylation) [PMID 8224235, 6244157]. AK5 catalyzes the phosphorylation of AMP and dAMP with equal efficiency. When GTP is used as the phosphate donor, the enzyme can also accept CMP as substrate [PMID 10215863]. AK6 phosphorylates AMP and dAMP, as well as CMP and dCMP [PMID 15630091]. AK7 and AK8 phosphorylate AMP, CMP, dAMP and dCMP with ATP as the phosphate donor, and also AMP, CMP and dCMP with GTP as the phosphate donor [PMID 10215863]. Difference among the AK isozymes also occur regarding the phosphate donor. AK1 and AK2 use ATP, CTP, GTP, UTP, and ITP [PMID 5940], AK3 can use only GTP and ITP [PMID 5940], AK4 has been tested only with ATP [PMID 9813319], and AK5, which was tested with ATP, GTP, CTP, and UTP, can only use ATP and GTP [PMID 10215863]. AK1,AK5, AK7 and AK8 are cytosolic [PMID 8647254, 10215863]; AK2, AK3 and most likely AK4 are located in the mitochondria [PMID 8647254, 9813319], and AK6 is located in the nucleus [PMID 15630091]. The AKs are expressed in most tissues that have been investigated, although the expression levels of the individual isoforms differ. AK1 mRNA is present at high levels in skeletal muscle, brain, and erythrocytes. AK2 mRNA is present in liver, kidney, spleen, muscle, and pancreas. AK3 mRNA is detected in liver and heart, AK4 mRNA (in rat) is expressed mainly in neurons located in several regions of the CNS and in the liver [PMID 8468325, 9434148], and AK5 mRNA has been detected only in brain, although it is most likely also present in corneal stroma and breast, since two expressed sequence tag clones were derived from these tissues [PMID 10215863].
   enzyme: Putative adenylate kinase-like protein C9orf98, encoded by AK8
   enzyme: Putative adenylate kinase 7, encoded by AK7
20. ADP [mitochondrial matrix] + phosphate [mitochondrial matrix] + 4 H+ [mitochondrial intermembrane space] <=> ATP [mitochondrial matrix] + H2O [mitochondrial matrix] + 3 H+ [mitochondrial matrix] (EC 3.6.3.14)
   enzyme: ATP synthase subunit epsilon, mitochondrial, encoded by ATP5F1E; located in mitochondrion
   enzyme: ATP synthase subunit delta, mitochondrial, encoded by ATP5F1D; located in mitochondrion
   enzyme: ATP synthase subunit b, mitochondrial, encoded by ATP5PB; located in mitochondrial matrix
   enzyme: ATP synthase subunit epsilon-like protein, mitochondrial, encoded by ATP5F1EP2
   enzyme: ATP synthase F chain, mitochondrial, encoded by ATP5MF; located in mitochondrion
   enzyme: ATP synthase 8, gene not recorded; located in mitochondrial inner membrane
   enzyme: ATP synthase subunit e, mitochondrial, encoded by ATP5ME; located in mitochondrion
   enzyme: ATP synthase D chain mitochondrial, gene not recorded
   enzyme: ATP synthase subunit beta, mitochondrial, encoded by ATP5F1B; located in mitochondrial inner membrane
   enzyme: ATP synthase F0 subunit 8, gene not recorded; located in mitochondrial inner membrane
   enzyme: ATP synthase subunit g, mitochondrial, encoded by ATP5MG; located in mitochondrion
   enzyme: ATP synthase subunit s, mitochondrial, encoded by DMAC2L; located in mitochondrion
   enzyme: ATP synthase B chain mitochondrial, gene not recorded
   enzyme: ATP synthase F chain mitochondrial, gene not recorded
   enzyme: ATP synthase subunit gamma, mitochondrial, encoded by ATP5F1C; located in mitochondrion
   enzyme: ATP synthase F0 subunit 6, gene not recorded; located in mitochondrion
   enzyme: ATP synthase 6, gene not recorded; located in mitochondrion
   enzyme: ATP synthase alpha chain mitochondrial precursor, gene not recorded
   enzyme: ATP synthase subunit alpha, mitochondrial, encoded by ATP5F1A; located in mitochondrion
   enzyme: ATP synthase subunit g 2, mitochondrial, encoded by ATP5MGL
   enzyme: ATP synthase gamma chain mitochondrial, gene not recorded
   enzyme: ATP synthase subunit d, mitochondrial, encoded by ATP5PD; located in mitochondrion
21. ADP + a reduced thioredoxin => dADP + an oxidized thioredoxin + H2O (EC 1.17.4.1)
   enzyme: ADP reductase, encoded by RRM1 + RRM2; cofactors: binuclear non-heme iron cluster; located in cytosol
22. dADP + ATP => ADP + dATP (EC 2.7.4.6)
   enzyme: Nucleoside diphosphate kinase homolog 5, encoded by NME5
   enzyme: Nucleoside diphosphate kinase 6, encoded by NME6
   enzyme: nucleoside diphosphate kinase, encoded by NME4; located in mitochondrion; evidence: experimental, PMID 9098850. Note: Nucleotide diphosphate (NDP) kinases are ubiquitious hexameric enzymes that catalyze the exchange of γ phosphates between nucleoside di and triphosphates. They all have a conserved histidine residue that is transiently phosphorylated during the catalytic reaction [PMID 9099850]. These enzymes play a vital role in maintaining a balance in cellular nucleoside phosphates. NDP kinases are localized to different cellular compartments. This novel enzyme was discovered by screening a human gastric cDNA library. It was found to localize to the mitochondria where it is associated with the mitochondrial membrane [PMID 10799505]. It may play a role in maintaining nucleoside phosphates for proper mitchondrial function.
   enzyme: Nucleoside diphosphate kinase 7, encoded by NME7
   enzyme: Putative nucleoside diphosphate kinase, encoded by O60361
   enzyme: dADP kinase, encoded by NME1 + NME2; evidence: experimental, PMID 9924799. Note: The eukaryotic nucleoside diphosphate kinase is a hexamer composed of any combination of nucleoside diphosphate kinase A and nucleoside diphosphate kinase B subunits (most prokaryotes have a tetrameric enzyme). The subunits are encoded by the HS00300 and HS04463 genes, respectively, both of which are located on chromosome 17 [PMID 1988104, 8406509, 7685630, 8270257]. The enzyme is expressed ubiquitously [PMID 11998956]. The enzyme is multifunctional, and catalyzes the following biochemical reactions [PMID 12009894]: (1) Phosphotransferring activity from mainly ATP to cognate NDPs generating nucleoside triphosphates (NTPs). (2) Autophosphorylation activity from ATP and GTP. (3) Protein kinase (phosphotransferring) activity phosphorylating proteins such as myelin basic protein. Both subunits have been cloned, expressed in E. coli, and purified to homogeneity [PMID 9488696]. nucleoside diphosphate kinase A has been crystallized [PMID 11835509]. While NDP kinase can function to provide NTPs as a housekeeping enzyme, it also has some other functions. NDK-A and -B were shown to be identical to the tumor suppressor proteins nm23-H1 and nm23-H2, respectively. The proteins have been demonstrated to be powerful metastasis suppressors [PMID 2509941, 7916650, 9513729, 11776896, 11319942, 11918081]. In addition, the proteins may play a role in signal transduction [PMID 12848342, 12848341]. The enzyme has been found as a key molecule in breast tumor angiogenesis [PMID 18851697]. Mutations in the genes were linked to several types of tumors [PMID 2015608, 11960382, 12452062, 12174914, 12405283, 12137595].
   enzyme: Nucleoside diphosphate kinase 3, encoded by NME3

Genes (44): PPAT, GART, PFAS, PAICS, ADSL, ATIC, IMPDH1, IMPDH2, GMPS, GUK1, NME3, NME5, O60361, NME7, NME1, NME2, NME4, NME6, RRM1, RRM2, ADSS1, ADSS2, AK4, AK3, AK1, AK2, AK5, AK8, AK7, ATP5F1E, ATP5F1D, ATP5PB, ATP5F1EP2, ATP5MF, ATP5ME, ATP5F1B, ATP5MG, DMAC2L, ATP5F1C, ATP5F1A, ATP5MGL, ATP5PD, AK6, RRM2B

This is the pathway superpathway of purine nucleotides de novo biosynthesis I

Identifier: PWY-841
Synonyms: purine biosynthesis 2
Pathway class: Purine Nucleotide De Novo Biosynthesis
Sub-pathways: guanosine deoxyribonucleotides de novo biosynthesis I; guanosine ribonucleotides de novo biosynthesis; adenosine ribonucleotides de novo biosynthesis; adenosine deoxyribonucleotides de novo biosynthesis I; inosine-5'-phosphate biosynthesis II; 5-aminoimidazole ribonucleotide biosynthesis I
Linked pathways: glycine -> glycine biosynthesis I
Expected taxonomic range: Archaea; Bacteria; Eukaryota
Key reactions: phosphoribosylaminoimidazole carboxylase
References: PMID 17052198, 8938402, 11737647, 9150241, 1574589, 16669783

Summary (from the reference record of this pathway):
Purine nucleotides participate in many aspects of cellular metabolism including the structure of DNA and RNA, serving as enzyme cofactors, functioning in cellular signaling, acting as phosphate group donors, and generating cellular energy. Maintenance of the proper balance of intracellular pools of these nucleotides is critical to normal function. This occurs through a combination of de novo biosynthesis and salvage pathways for pre-existing purine bases, nucleosides and nucleotides.

The de novo biosynthetic pathway for purine nucleotides is highly conserved among organisms, but its regulation and the organization of the genes encoding the enzymes vary. This fourteen step pathway contains ten steps that branch at IMP to form AMP and GMP, each in two steps. Regulation of the pathway has been well studied in microbes such as Escherichia coli, Bacillus subtilis and Saccharomyces cerevisiae, but little is known about its regulation in higher eukaryotes (metazoa and plants [PMID 8938402]). The pathway appears to vary in archaea [PMID 9150241]. Some organisms, such as the mycoplasmas, do not biosynthesize purine and pyrimidine bases de novo and must rely on salvage pathways [PMID 11737647].

In Saccharomyces cerevisiae regulation of the pathway occurs at both the enzyme level as shown in this pathway, and at the genetic level. For example, at the genetic level positive-acting regulatory proteins Bas1 and Pho2 and biosynthetic intermediates 5'-phosphoribosyl-4-(N-succinocarboxamide)-5-aminoimidazole and/or 5-amino-1-(5-phospho-D-ribosyl)imidazole-4-carboxamide are required to derepress ADE gene expression. Reviewed in [PMID 17052198] and [PMID 1574589].
